C1d-C1z:S2a+*-*+O2x:C1a+C1b+C2b-C1a+C1x+C2b; O1a-O2x:*-C1z:C1b-C1x
KEGG reaction class RC03433 (atom-type changes at the reaction centre, the different atoms and the matched atoms)

Substrate-product pairs
(3R)-3,4-Epoxy-3-methylbut-1-ene / 2-(Glutathion-S-yl)-2-methylbut-3-en-1-ol

Reactions
2-(Glutathion-S-yl)-2-methylbut-3-en-1-ol <=> (3R)-3,4-Epoxy-3-methylbut-1-ene + Glutathione (R11411)
